Daily Intake of a Phaseolus vulgaris L. Snack Bar Attenuates Hypertriglyceridemia and Improves Lipid Metabolism-Associated Plasma Proteins in Mexican Women: A Randomized Clinical Trial
Daily Intake of a Phaseolus vulgaris L. Snack Bar Attenuates Hypertriglyceridemia and Improves Lipid Metabolism-Associated Plasma Proteins in Mexican Women: A Randomized Clinical Trial. Aurea K. Ramírez-Jiménez, et al. Front Nutr. 2022;9:890136. PMC9204147, F4

(A) Predicted effects of BOSB consumption on atherosclerosis-related metabolic pathways; (B) Integration of the main BOSB-regulated systemic pathways associated to neuropeptide regulation, lipid metabolism and atherosclerosis signaling. This figure was generated with BioRender.com. (1) The atherosclerosis pathway initiates with LDL deposition and monocyte recruitment to the endothelial barrier mediated by MCP-1 and CCR2. (2) After monocyte rolling mediated by E-selectin and receptor ESL-1, (3) the lower levels of VCAM-1 found in the microarray analysis, and predicted reductions in plasma LDL levels, reduce endothelial cell adhesion. (4) Lower predicted LDL also inhibits CCR-2 expression and MCP-1 mediated trans endothelial migration of monocytes into the intima. It is known that ROS and oxidized-LDL uptake via scavenger receptors leads to lipid accumulation and foam cell formation that secrete a number of inflammatory cytokines. (5) Reduced M-CSF levels inhibit monocyte-to-macrophage differentiation, (6) as well as a decreased LDL migration into the intima and inhibition of CD36/IL-8RA. (7) This has a predicted effect on TNFRSF14 which may inhibit the NF-kB pathway and the downstream production of inflammatory cytokines (IL-3, MCP-1, TNF, IL-1, IL6), as well as TNF and matrix metalloproteases, involved also in inflammation processes and in atherosclerosis onset. (8) Finally, reduction observed for PDGF and TGF-β inhibits exacerbated collagen production via the CD40 receptor found in the surface of foam cells and T-lymphocytes, that may act via IFN-γ. Collagens constitute a component of the extracellular matrix in the atherosclerotic plaque.

Possible Homo sapiens genes, matched automatically to the figure's text: GH1, BMP3, F3, TSHZ1, FGF10, LPL, DLK1, ANGPTL4, ICAM1, VCAM1, TNFRSF14, CD36, CCR2, TNF, MMP13, MMP9, MMP1, CD40, IL25, PDGFC
